MNXR191734: reaction in the MetaNetX namespace

Reaction: 2 dichlorocarbene (MNXM1107420) + 2 chloride (MNXM735978) + Acceptor (MNXM8975) = 2 trichloromethyl(.) (MNXM1112470) + a reduced two electron carrier (MNXM36)
Not balanced or not checked.

The same reaction in each source database:
- MetaCyc RXN-8406: 2 trichloromethyl radical + a reduced two electron carrier => 2 dichlorocarbene + 2 chloride + an oxidized electron carrier + 2 H+
